Reaction: D-alanine + ATP + (Ribitol phosphate)n = diphosphate + AMP + O-D-Alanyl-poly(ribitol phosphate)
Not balanced or not checked.
Compounds:
- D-alanine (MNXM1105731; chebi:57416), C3H7NO2, charge 0, SMILES C[C@@H]([NH3+])C(=O)[O-]
- ATP (MNXM3; chebi:30616), C10H12N5O13P3, charge -4, SMILES NC1=NC=NC2=C1N=CN2[C@@H]1O[C@H](COP(=O)([O-])OP(=O)([O-])OP(=O)([O-])[O-])[C@@H](O)[C@H]1O
- (Ribitol phosphate)n (MNXM740142; seedM:cpd11720)
- diphosphate (MNXM11; chebi:33019), HO7P2, charge -3, SMILES [H]OP(=O)([O-])OP(=O)([O-])[O-]
- AMP (MNXM728294; chebi:456215), C10H12N5O7P, charge -2, SMILES NC1=NC=NC2=C1N=CN2[C@@H]1O[C@H](COP(=O)([O-])[O-])[C@@H](O)[C@H]1O
- O-D-Alanyl-poly(ribitol phosphate) (MNXM740069; seedM:cpd12507)

The same reaction in each source database:
- ModelSEED: ATP + D-Alanine + (Ribitol phosphate)n = PPi + AMP + H+ + O-D-Alanyl-poly(ribitol phosphate)

Names: D-Alanine:poly(ribitol phosphate) ligase (AMP-forming); D-alanine-D-alanyl carrier protein ligase; D-alanine-activating enzyme; D-alanine-membrane acceptor ligase; D-alanine-poly(phosphoribitol) ligase; D-alanine: membrane acceptor ligase; D-alanine:poly(phosphoribitol) ligase (AMP-forming); D-alanyl-poly(phosphoribitol) synthetase; R02718; D-alanine--poly(phosphoribitol) ligase
EC numbers: 6.1.1.13 (D-alanine--poly(phosphoribitol) ligase)
Source identifiers: ModelSEED rxn06227
MetaNetX MNXR147773
